MNXR199058: reaction in the MetaNetX namespace

Reaction: 5,8-Dihydroxypsoralen (MNXM1556136) = xanthotoxol (MNXM4883)
Not balanced or not checked.
Compounds:
- 5,8-Dihydroxypsoralen (MNXM1556136; keggC:C22444), C11H6O5, charge 0, SMILES O=C1C=CC2=C(O1)C(O)=C1OC=CC1=C2O
- xanthotoxol (MNXM4883; chebi:15709), C11H6O4, charge 0, SMILES O=C1C=CC2=C(O1)C(O)=C1OC=CC1=C2

The same reaction in each source database:
- KEGG R12887: Xanthotoxol <=> 5,8-Dihydroxypsoralen
